Pathway figure: A glutamine/glutamate pathway for citrate synthesis for de novo lipogenesis in highly proliferating stem cells
Paper: A review of the important central role of altered citrate metabolism during the process of stem cell differentiation. Leslie C. Costello, et al. J Regen Med Tissue Eng. 2013 May;2:1. PMC3815687, F8

Caption: A glutamine/glutamate pathway for citrate synthesis for de novo lipogenesis in highly proliferating stem cells. ME=malic enzyme; MDH= malic dehydrogenase; GLASE=glutaminase; GDH= glutamic dehydrogenase; ACL=ATP-citrate lyase; CTP=citrate transport protein.
